MNXR183693: reaction in the MetaNetX namespace

Reaction: CPD-21398 (MNXM1091434) + H2O (WATER) = L-aspartic acid residue (MNXM12780) + H(+) (MNXM1) + phosphate (MNXM9)
Mass and charge balanced.
Compounds:
- CPD-21398 (MNXM1091434; seedM:cpd36764), C4H5NO6P*2, charge -1, SMILES [*][NH2+][C@@H](CC(=O)OP(=O)([O-])[O-])C([*])=O
- H2O (WATER; mnx:WATER), H2O, charge 0, SMILES [H]O[H]
- L-aspartic acid residue (MNXM12780; chebi:29958), C4H5NO3*2, charge 0, SMILES [*]N[C@@H](CC(=O)O)C([*])=O
- H(+) (MNXM1; mnx:PROTON), H, charge 1, SMILES [H+]
- phosphate (MNXM9; chebi:43474), HO4P, charge -2, SMILES [H]OP(=O)([O-])[O-]
EC numbers: 3.6.1.-

The same reaction in each source database:
- ModelSEED rxn40829: H2O + CPD-21398 = Phosphate + H+ + Protein-L-Aspartates
